Organism: Mus musculus
Source: CORUM
Cell line: cardiac fibroblasts
Purification: chromatin immunoprecipitation assays
Reference: PMID 27941310

Subunits (3):
- Hdac1 (histone deacetylase 1): Histone deacetylase 1
- Sin3a (SIN3 transcription regulator family member A): Paired amphipathic helix protein Sin3a
- Smad3 (SMAD family member 3): Mothers against decapentaplegic homolog 3

Complex: Smad3-mSin3A-Hdac1 complex
TGF-beta-1-induced inhibition of Pparg transcription depends on formation of a functional transcriptional regulatory complex that includes Smad3, mSin3A and Hdac1 at the Pparg promoter.
Functions: negative regulation of transcription, DNA-templated
